# YE4144 - Enterobacteriales

Organism: Enterobacteriales
Source: RegPrecise 3
Regulator type: Transcription factor
Genomes: Erwinia carotovora subsp. atroseptica SCRI1043 (1 genes); Serratia proteamaculans 568 (1 genes)
Most common sites: TTTTGTACCCATTA-(17)-ATCTGTAACCATTT, AACTGTATCCATGA-(17)-TTCTGTCACCATCT

Regulated gene orthologs, most conserved first:
- PF01810 (Transporter, LysE family): 2 of 2 genomes (ECA3309, Spro_0075)

Biological process: Metabolite transport
Regulator family: GntR/MocR
